Caption: BMMs regulate brain function. BMMs transplantation has demonstrated therapeutic effects through a variety of mechanisms. First, it significantly increased anti-inflammatory cytokines while decreasing pro-inflammatory cytokine markers, inhibiting inflammation and oxidative stress in the ischemic brain of mice. Additionally, it upregulated the VEGF-VEGFR2 signaling pathway, promoted angiogenesis, and enhanced cerebral blood flow. Second, BMMs treatment facilitated axonal sprouting, rewiring damaged neuronal circuits, and significantly increased motor performance in mice with cortical ischemia. Moreover, BMMs transplantation prevented CMS-induced increases in HMGB-1 expression in the hippocampus and prevented increases in IL-1β expression in the hippocampus, while increasing BDNF expression in the hippocampus. In addition, the broken bone cells before the regular expression of PDGF-BB can maintain a steady state of the BBB, reduce and promote cell survival, improve microvascular damage to the hippocampus, and excessive expression of hippocampus-induced microvascular damage, BBB damage, and loss of cells in the hippocampus over weeks. The green arrow indicates promotion
Paper: Bone-Derived Factors: Regulating Brain and Treating Alzheimer’s Disease. Qiao Guan, et al. Biology (Basel). 2025 Sep;14(9). PMC12467821, F6
Pathway figure: BMMs regulate brain function
